BVES (Homo sapiens): relations recorded in Comparative Toxicogenomics Database
Pathway Commons computed the links between genes from records about chemicals. Many just mean that two genes share a chemical or a treatment in the cited papers.

BVES has its expression controlled by TGFB1 [PMID 30165855].
BVES is affected by 17beta-estradiol [PMID 30165855]; Arsenic Trioxide [PMID 27829220]; Gold [PMID 29705079]; N(alpha)-methyl-L-tryptophan [PMID 31054353]; all-trans-retinoic acid [PMID 20530235, 21934132, 33167477]; benzo[a]pyrene [PMID 27901495]; bisphenol A [PMID 31601247, 37567409]; butanal [PMID 26079696]; cadmium atom [PMID 35301059]; cisplatin [PMID 27392435]; doxorubicin [PMID 29803840]; entinostat [PMID 27188386]; trichostatin A [PMID 24935251, 27188386]; triclosan [PMID 30510588]; urethane [PMID 28818685]; valproic acid [PMID 23179753, 24935251, 25979313, 27188386]; vorinostat [PMID 27188386].